Pathway figure: KEGG pathway schematic diagram of cytokine-cytokine receptor interaction
Paper: Integrated Analysis of Key Pathways and Drug Targets Associated With Vogt-Koyanagi-Harada Disease. Zhijun Chen, et al. Front Immunol. 2020;11:587443. PMC7769821, F5
Automatic matches of the figure's words to Homo sapiens gene names (unchecked): LIF, PRL, SLA, LEP
Automatic matches of the figure's words to Mus musculus gene names (unchecked): Far, Lif, Prl, Sla, Lep

Caption: The KEGG pathway schematic diagram of cytokine-cytokine receptor interaction.
